Reaction: H2O + 2 2,6-Dichloroindophenol + 1-Octanal <-> Octanoate + 2 Reduced 2,6-dichlorophenolindophenol (SABIO-RK)

Desulfovibrio gigas: aldehyde dehydrogenase (FAD-independent) (EC 1.2.99.7), mop (Q46509). Source: Kinetic behavior of Desulfovibrio gigas aldehyde oxidoreductase encapsulated in reverse micelles (PMID 12890482).
  - H2O + 1-Octanal + 2,6-Dichloroindophenol => Octanoate + Reduced 2,6-dichlorophenolindophenol; rate law Michaelis-Menten; pH 8, 25 °C; concentration(2,6-Dichloroindophenol) 3.5e-05 M, concentration(unknown compound) 2e-08 to 5.2e-08 M, kcat 1.2 ± 0.1 s^-1, concentration(1-Octanal) 0.0001 M
  - H2O + 2,6-Dichloroindophenol + 1-Octanal => Octanoate + Reduced 2,6-dichlorophenolindophenol; rate law Michaelis-Menten; pH 8, 25 °C; kcat 0.8 ± 0.1 s^-1, concentration(2,6-Dichloroindophenol) 3.5e-05 M, concentration(unknown compound) 2e-08 to 5.2e-08 M, concentration(1-Octanal) 0.0001 M